glutamate degradation IX
GO-CAM causal activity model. Organism: Saccharomyces cerevisiae S288C.
Gene products: GDH2

Activities:
1. L-glutamate dehydrogenase (NAD+) activity, enabled by GDH2 [GO_REF:0000123, PMID 6343120]
   water + L-glutamate(1-) + NAD(+) => hydron + 2-oxoglutarate(2-) + ammonium + NADH [GO_REF:0000123]
   occurs in: cytosol [GO_REF:0000123]
   part of: L-glutamate catabolic process [GO_REF:0000123, PMID 1975578, PMID 6343120]